The Talatisamine (Talatisamine) Family (TC 8.C.2)
=================================================

Transporter Classification Database family. Class 8: Accessory Factors Involved in Transport; subclass 8.C: Non-ribosomally synthesized toxins that target channels and carriers.

Loss of cytosolic K+ through up-regulated delayed rectifier K+ channels plays a protective role against beta-amyloid (Aβ) induced neurotoxicity. Potent K+ channel blockers, specific for I(K) channels, are candidates for Alzheimer's disease (AD) treatment. Talatisamine is a I(K) channel blocker. Wang et al. (2012) examined the neuroprotective effect of talatisamine against Aβ oligomer-induced cytotoxicity in primary cultured cortical neurons. The neurotoxicity related to K+ loss caused by Aβ40 oligomers included enhanced I(K) density, increased cell membrane permeability, reduced cell viability, and an impaired mitochondrial transmembrane potential. Decreased Bcl-2 and increased Bax levels, activation of Caspase-3 and Caspase-9 were also observed after Aβ40 oligomer incubation. Talatisamine (120μM) inhibited the enhanced I(K) caused by Aβ40 oligomers, attenuated cytotoxicity of Aβ oligomers by restoring cell viability and suppresed K+-loss-related apoptotic responses (Wang et al., 2012).